tbx5 in Xenopus lung and heart development.
GO-CAM causal activity model. Organism: Xenopus tropicalis.
Gene products: tbx5, wnt2, wnt2b

Steps, upstream to downstream:
1. activity of tbx5 [PMID 30352852]
   is causally upstream of or within, positive effect (+) step 4 (Wnt signaling pathway) [PMID 30352852]
   is causally upstream of, positive effect (+) step 3 (wnt2b activity) [PMID 30352852]; step 2 (wnt2 activity) [PMID 30352852]
2. activity of wnt2 [PMID 30352852]
   is causally upstream of or within, positive effect (+) step 4 (Wnt signaling pathway) [PMID 30352852]
3. activity of wnt2b [PMID 30352852]
   is causally upstream of or within, positive effect (+) step 4 (Wnt signaling pathway) [PMID 30352852]
4. Wnt signaling pathway
   part of: lung development [PMID 30352852]
5. activity of tbx5 [PMID 30352852]
   is causally upstream of, positive effect (+) step 6 (Wnt signaling pathway) [PMID 30352852]
6. Wnt signaling pathway
   part of: heart development [PMID 30352852]